Protein complexes predicted from mass spectrometry experiments, hu.MAP 3.0, confidence level 1 of 6 (1 is the highest)
Organism: Homo sapiens
Each line gives the genes, then the name.

MRPL45, MRPL19, MRPL28, MRPL50, MRPL32, MRPL13 -> Complex 02720.1
AFG2B, AIRIM -> Complex 02721.1
TUBB3, EML6 -> Complex 02722.1
APOO, PARPBP -> Complex 02723.1
DNAJA1, TUBA1B, EXT1, TUBA1A -> Complex 02724.1
CTXN1, NIN, TSPAN16 -> Complex 02725.1
HNRNPH3, HNRNPA3, HNRNPD -> Complex 02726.1
SSR3, CEPT1 -> Complex 02727.1
PCYT1A, DNAH10, IP6K3, PCYT1B -> Complex 02728.1
ZNF449, ZNF354C -> Complex 02729.1
MED19, MED7, MED14, MED24, MED6, MED26, CCNC, CDK8, MED21, MED22, MED1, MED27, FBXL19, MED13L, MED25, MED12L, MED12, MED8, MED30, MED15, MED10, MED18, CDK19, MED28, MED20, MED4, MED17, MED9, MED29, MED11, MED13, MED23, MED16, MED31 -> Complex 02730.1
PNMT, ESRP1 -> Complex 02731.1
METTL25B, TINAG -> Complex 02732.1
MAP2K5, MAPK7, MAP3K2 -> Complex 02733.1
KANK2, KIF21A -> Complex 02734.1
CPSF4L, CCNG1 -> Complex 02735.1
MAVS, BZW2 -> Complex 02736.1
TK1, NCF1, CRIP1 -> Complex 02737.1
AKR1B15, AKR1B10, GGCT -> Complex 02738.1
NKTR, RNPS1, RSBN1L, SETD2, GPATCH8, ACIN1 -> Complex 02739.1
FKBP2, TMEM39A -> Complex 02740.1
COPRS, RBFOX1 -> Complex 02741.1
PARN, NOP14, BYSL -> Complex 02742.1
PPM1G, MACROH2A2 -> Complex 02743.1
MAPK1, PTPRR -> Complex 02744.1
ZFYVE19, VPS4A -> Complex 02745.1
RTL8C, LDOC1, RTL8B, PEG10, RTL8A, NPL -> Complex 02746.1
OR4N2, SMO -> Complex 02747.1
POLA1, PRIM1, PRIM2, POLA2, PRMT2IP, NLGN4Y -> Complex 02748.1
ZNF816, SMARCAD1 -> Complex 02749.1
ETV5, ETV1, DET1, STK40, COP1, TRIB2, TRIB1 -> Complex 02750.1
LRPAP1, VLDLR, LRP2, LRP1, LRP8 -> Complex 02751.1
PPAT, AGBL2, RFLNB, NUDT5 -> Complex 02752.1
ALAD, VWA3B, RASGRP2 -> Complex 02753.1
C11orf58, ASL, TMEM69, ADI1, IMPACT -> Complex 02754.1
SLC12A3, IL16, RNF169, ZNF148 -> Complex 02755.1
ANGEL2, NAA40 -> Complex 02756.1
PER2, CSNK1E, FAM110C, STOX2 -> Complex 02757.1
PLPPR4, PLPPR1 -> Complex 02758.1
CEP85, NEIL2, CIAO2A -> Complex 02759.1
